DNA alkylation lesion repair: outcomes and implications in cancer chemotherapy
DNA alkylation lesion repair: outcomes and implications in cancer chemotherapy. Yihan PENG, et al. J Zhejiang Univ Sci B. 2021 Jan 15;22(1):47-62. PMC7818015, F4

. AlkB homolog 3 (ALKBH3)-dependent repair pathway. (a) Recruitment of ALKBH3 by transcription machinery. When the alkylation lesion is buried in double-stranded DNA (dsDNA), it may require transcription machinery to recognize and initiate the repair. RNA polymerase II (RNA Pol-II) will pause at the alkylated lesion, allowing really interesting new gene finger protein 113A (RNF113A) to ubiquitinate several proteins in the transcription complex. This ubiquitination chain can subsequently recruit the activating signal co-integrator complex (ASCC) complex. Finally, the ASCC complex unwinds the DNA and guides ALKBH3 to repair the lesion. (b) Recruitment of ALKBH3 to 3'-tailed DNA. If the alkylation lesion presents adjacent to double-strand break (DSB), it will first allow the end resection to generate the 3'-tailed DNA. Subsequently, DNA repair protein RAD51 homolog C (RAD51C) binds the 3'-tailed DNA and guides ALKBH3 to repair the lesion. .

Possible Homo sapiens genes, matched automatically to the figure's text: RNF113A, RAD51C, ALKBH3
